[3H]sumatriptan
Type: synthetic organic

Targets:
- 5-HT1B receptor [HTR1B] (agonist, partial agonist; pKd 8.0; human; PMID 10193663)
- 5-HT1D receptor [HTR1D] (agonist, full agonist; pKd 8.2; human; PMID 10193663)